ZDB-PUB-171117-8
Organism: Danio rerio
Type: Gene Ontology causal activity model

Activities in causal order:
1. activity of protein-containing complex (made of gdf3, ndr2) [genetic interaction: PMID 29140251]
   is causally upstream of or within mesendoderm development [physical interaction: PMID 29140251]

2. activity of protein-containing complex (made of gdf3, ndr1) [genetic interaction: PMID 29140251]
   is causally upstream of or within mesendoderm development [genetic interaction: PMID 29140251]

3. activity of gdf3 [mutant phenotype: PMID 29140251]
   is causally upstream of or within step 4 (nodal signaling pathway) [mutant phenotype: PMID 29140251]

4. nodal signaling pathway
   part of: mesendoderm development [PMID 29140251]

5. activity of ndr2 [physical interaction: PMID 29140251]
   is causally upstream of or within step 6 (protein processing) [mutant phenotype: PMID 29140251]

6. protein processing
   input: gdf3 [PMID 29140251]
   is causally upstream of, positive effect (+) step 7 (protein secretion) [mutant phenotype: PMID 29140251]

7. protein secretion
   input: gdf3 [PMID 29140251]

8. activity of ndr1 [mutant phenotype, physical interaction: PMID 29140251]
   is causally upstream of or within step 9 (protein processing) [mutant phenotype: PMID 29140251]

9. protein processing
   input: gdf3 [PMID 29140251]
   is causally upstream of, positive effect (+) step 10 (protein secretion) [mutant phenotype: PMID 29140251]

10. protein secretion
   input: gdf3 [PMID 29140251]

Gene products: gdf3, ndr1, ndr2